o-Toluate + Oxygen + NADH + H+ <=> 1,2-Dihydroxy-6-methylcyclohexa-3,5-dienecarboxylate + NAD+
KEGG reaction R05428

[Equation]
o-Toluate + Oxygen + NADH + H+ <=> 1,2-Dihydroxy-6-methylcyclohexa-3,5-dienecarboxylate + NAD+

[Compounds]
* NAD+ (C00003, C21H28N7O14P2)
* NADH (C00004, C21H29N7O14P2)
* Oxygen (C00007, O2)
* H+ (C00080, H)
* 1,2-Dihydroxy-6-methylcyclohexa-3,5-dienecarboxylate (C06731, C8H10O4)
* o-Toluate (C07215, C8H8O2)

[Substrate-product pairs]
* NAD+ / NADH (RC00001)
* 1,2-Dihydroxy-6-methylcyclohexa-3,5-dienecarboxylate / o-Toluate (RC01378)

[Pathways]
* Xylene degradation (map00622)
* Metabolic pathways (map01100)
* Microbial metabolism in diverse environments (map01120)
* Degradation of aromatic compounds (map01220)

[Modules]
* Benzoate degradation, benzoate => catechol / methylbenzoate => methylcatechol (M00551)

[Enzymes]
* (EC 1.14.12.-)

[Orthologs]
* benzoate/toluate 1,2-dioxygenase subunit alpha (benA-xylX, K05549)
* benzoate/toluate 1,2-dioxygenase subunit beta (benB-xylY, K05550)
* benzoate/toluate 1,2-dioxygenase reductase component (benC-xylZ, K05784)

[Comment]
* toluate dioxygenase
